Candidate Homo sapiens genes, from OCR of the figure and alias matching: SIRT1, DUSP6, FOXP3

Caption: HCV up-regulated ΔNp63 inhibits miR-181a expression, which, in turn, increases Sirt1 and DUSP6 expression in CD4+ T cells during chronic HCV infection. This 2 signaling pathways may regulate T cell senescence in different subsets of lymphocytes or at different stage of viral infection, facilitating the establishment and/or maintenance of viral persistence. Therefore, reconstitution of miR-181a and/or silencing ΔNp63, Sirt1, or DUSP6 may provide a novel approach to regulating T cell responses in virally infected individuals.
Paper: Protection of CD4+ T cells from hepatitis C virus infection-associated senescence via ΔNp63–miR-181a–Sirt1 pathway. Yun Zhou, et al. J Leukoc Biol. 2016 Nov;100(5):1201-1211. PMC5069086, F6
Pathway figure: Schematic model for HCV-induced CD4+ T cell senescence regulated by the ΔNp63–miR-181a–Sirt1 and ΔNp63–miR181a–DUSP6 signaling pathways
